Plin2: innate immunity interactions
Curated in InnateDB. Organism: Mus musculus.

- Foxa1 physically associates with Plin2 promoter (physical association; Plin2 DNA). chromatin immunoprecipitation assay, hepatoma cell line, PMID 14521963